Organism: Nitratidesulfovibrio vulgaris (strain DP4) (Desulfovibrio vulgaris)

Member: Acyl carrier protein, gene acpP (Dvul_1852), UniProt A1VEK3
  Location: Cytoplasm
  Function: Carrier of the growing fatty acid chain in fatty acid biosynthesis.
  Evidence for the pathway: by sequence model
Member: Beta-ketoacyl-[acyl-carrier-protein] synthase III, gene fabH (Dvul_1850), UniProt A1VEK1, EC 2.3.1.180
  malonyl-[ACP] + acetyl-CoA + H(+) = 3-oxobutanoyl-[ACP] + CO2 + CoA [RHEA:12080]
  Location: Cytoplasm
  Evidence for the pathway: by sequence model

Pathway: fatty acid biosynthesis (lipid metabolism) in Nitratidesulfovibrio vulgaris (strain DP4) (Desulfovibrio vulgaris).
